iEC1356_Bl21DE3: Transport, Inner Membrane (part 1 of 2)
Organism: Escherichia coli BL21(DE3)
328 reactions and 249 genes.
The model file names no subsystems; reactions are grouped by the subsystem or pathway that their identifiers have in BiGG, VMH, KEGG or MetaCyc, so a group may be only a fragment of its pathway.

- 1,2-Diacyl-sn-glycerol (didodecanoyl, n-C12:0) [periplasm] => 1,2-Diacyl-sn-glycerol (didodecanoyl, n-C12:0) [cytosol]. 1,2 diacylglycerol transport via flipping (periplasm to cytoplasm, n-C12:0), no gene assigned.
- 1,2-Diacyl-sn-glycerol (ditetradecanoyl, n-C14:0) [periplasm] => 1,2-Diacyl-sn-glycerol (ditetradecanoyl, n-C14:0) [cytosol]. 1,2 diacylglycerol transport via flipping (periplasm to cytoplasm, n-C14:0), no gene assigned.
- 1,2-Diacyl-sn-glycerol (ditetradec-7-enoyl, n-C14:1) [periplasm] => 1,2-Diacyl-sn-glycerol (ditetradec-7-enoyl, n-C14:1) [cytosol]. 1,2 diacylglycerol transport via flipping (periplasm to cytoplasm, n-C14:1), no gene assigned.
- 1,2-Diacyl-sn-glycerol (dihexadecanoyl, n-C16:0) [periplasm] => 1,2-Diacyl-sn-glycerol (dihexadecanoyl, n-C16:0) [cytosol]. 1,2 diacylglycerol transport via flipping (periplasm to cytoplasm, n-C16:0), no gene assigned.
- 1,2-Diacyl-sn-glycerol (dihexadec-9-enoyl, n-C16:1) [periplasm] => 1,2-Diacyl-sn-glycerol (dihexadec-9-enoyl, n-C16:1) [cytosol]. 1,2 diacylglycerol transport via flipping (periplasm to cytoplasm, n-C16:1), no gene assigned.
- 1,2-Diacyl-sn-glycerol (dioctadecanoyl, n-C18:0) [periplasm] => 1,2-Diacyl-sn-glycerol (dioctadecanoyl, n-C18:0) [cytosol]. 1,2 diacylglycerol transport via flipping (periplasm to cytoplasm, n-C18:0), no gene assigned.
- 1,2-Diacyl-sn-glycerol (dioctadec-11-enoyl, n-C18:1) [periplasm] => 1,2-Diacyl-sn-glycerol (dioctadec-11-enoyl, n-C18:1) [cytosol]. 1,2 diacylglycerol transport via flipping (periplasm to cytoplasm, n-C18:1), no gene assigned.
- (R)-Propane-1,2-diol [periplasm] <=> (R)-Propane-1,2-diol [cytosol]. (R)-Propane-1,2-diol facilitated transport (periplasm), no gene assigned.
- (S)-Propane-1,2-diol [periplasm] <=> (S)-Propane-1,2-diol [cytosol]. (S)-Propane-1,2-diol facilitated transport (periplasm), no gene assigned.
- 2,3-diaminopropionate [periplasm] + H+ [periplasm] => 2,3-diaminopropionate [cytosol] + H+ [cytosol]. 2,3-diaminopropionate transport in via proton symport, no gene assigned.
- 1,4-alpha-D-glucan [periplasm] + ATP [cytosol] + H2O [cytosol] => 1,4-alpha-D-glucan [cytosol] + ADP [cytosol] + H+ [cytosol] + Phosphate [cytosol]. 1,4-alpha-D-glucan transport via ABC system (periplasm), encoded by ECD_RS20550 and ECD_RS20545 and malG and ECD_RS20560.
- 2-Acyl-sn-glycero-3-phosphoethanolamine (n-C18:0) [periplasm] => 2-Acyl-sn-glycero-3-phosphoethanolamine (n-C18:0) [cytosol]. 2-Acyl-sn-glycero-3-phosphoethanolamine (n-C18:0) transporter via facilitated diffusion (periplasm), encoded by ECD_RS14010.
- 2-Acyl-sn-glycero-3-phosphoethanolamine (n-C18:1) [periplasm] => 2-Acyl-sn-glycero-3-phosphoethanolamine (n-C18:1) [cytosol]. 2-Acyl-sn-glycero-3-phosphoethanolamine (n-C18:1) transporter via facilitated diffusion (periplasm), encoded by ECD_RS14010.
- 2-dodecanoyl-sn-glycerol 3-phosphate [periplasm] => 2-dodecanoyl-sn-glycerol 3-phosphate [cytosol]. 2-Acyl-sn-glycero-3-phosphatidate (n-C12:0) transporter via facilitated diffusion (periplasm), encoded by ECD_RS14010.
- 2-tetradecanoyl-sn-glycerol 3-phosphate [periplasm] => 2-tetradecanoyl-sn-glycerol 3-phosphate [cytosol]. 2-Acyl-sn-glycero-3-phosphatidate (n-C14:0) transporter via facilitated diffusion (periplasm), encoded by ECD_RS14010.
- 2-tetradec-7-enoyl-sn-glycerol 3-phosphate [periplasm] => 2-tetradec-7-enoyl-sn-glycerol 3-phosphate [cytosol]. 2-Acyl-sn-glycero-3-phosphatidate (n-C14:1) transporter via facilitated diffusion (periplasm), encoded by ECD_RS14010.
- 2-hexadecanoyl-sn-glycerol 3-phosphate [periplasm] => 2-hexadecanoyl-sn-glycerol 3-phosphate [cytosol]. 2-Acyl-sn-glycero-3-phosphatidate (n-C16:0) transporter via facilitated diffusion (periplasm), encoded by ECD_RS14010.
- 2-hexadec-9-enoyl-sn-glycerol 3-phosphate [periplasm] => 2-hexadec-9-enoyl-sn-glycerol 3-phosphate [cytosol]. 2-Acyl-sn-glycero-3-phosphatidate (n-C16:1) transporter via facilitated diffusion (periplasm), encoded by ECD_RS14010.
- 2-octadecanoyl-sn-glycerol 3-phosphate [periplasm] => 2-octadecanoyl-sn-glycerol 3-phosphate [cytosol]. 2-Acyl-sn-glycero-3-phosphatidate (n-C18:0) transporter via facilitated diffusion (periplasm), encoded by ECD_RS14010.
- 2-octadec-11-enoyl-sn-glycerol 3-phosphate [periplasm] => 2-octadec-11-enoyl-sn-glycerol 3-phosphate [cytosol]. 2-Acyl-sn-glycero-3-phosphatidate (n-C18:1) transporter via facilitated diffusion (periplasm), encoded by ECD_RS14010.
- 2-Acyl-sn-glycero-3-phosphoethanolamine (n-C12:0) [periplasm] => 2-Acyl-sn-glycero-3-phosphoethanolamine (n-C12:0) [cytosol]. 2-Acyl-sn-glycero-3-phosphoethanolamine (n-C12:0) transporter via facilitated diffusion (periplasm), encoded by ECD_RS14010.
- 2-Acyl-sn-glycero-3-phosphoethanolamine (n-C14:0) [periplasm] => 2-Acyl-sn-glycero-3-phosphoethanolamine (n-C14:0) [cytosol]. 2-Acyl-sn-glycero-3-phosphoethanolamine (n-C14:0) transporter via facilitated diffusion (periplasm), encoded by ECD_RS14010.
- 2-Acyl-sn-glycero-3-phosphoethanolamine (n-C14:1) [periplasm] => 2-Acyl-sn-glycero-3-phosphoethanolamine (n-C14:1) [cytosol]. 2-Acyl-sn-glycero-3-phosphoethanolamine (n-C14:1) transporter via facilitated diffusion (periplasm), encoded by ECD_RS14010.
- 3-Hydroxypropanoate [cytosol] + H+ [cytosol] => 3-Hydroxypropanoate [periplasm] + H+ [periplasm]. 3-hydroxypropionate transport via proton symport (periplasm), no gene assigned.
- 2-Acyl-sn-glycero-3-phosphoethanolamine (n-C16:0) [periplasm] => 2-Acyl-sn-glycero-3-phosphoethanolamine (n-C16:0) [cytosol]. 2-Acyl-sn-glycero-3-phosphoethanolamine (n-C16:0) transporter via facilitated diffusion (periplasm), encoded by ECD_RS14010.
- 5-Methylthio-D-ribose [cytosol] + H+ [cytosol] => 5-Methylthio-D-ribose [periplasm] + H+ [periplasm]. 5-Methylthio-D-ribose transport via proton symport (periplasm), no gene assigned.
- 2-Acyl-sn-glycero-3-phosphoglycerol (n-C12:0) [periplasm] => 2-Acyl-sn-glycero-3-phosphoglycerol (n-C12:0) [cytosol]. 2-Acyl-sn-glycero-3-phosphoglycerol (n-C12:0) transporter via facilitated diffusion (periplasm), encoded by ECD_RS14010.
- 2-Acyl-sn-glycero-3-phosphoglycerol (n-C14:0) [periplasm] => 2-Acyl-sn-glycero-3-phosphoglycerol (n-C14:0) [cytosol]. 2-Acyl-sn-glycero-3-phosphoglycerol (n-C14:0) transporter via facilitated diffusion (periplasm), encoded by ECD_RS14010.
- 2-Acyl-sn-glycero-3-phosphoglycerol (n-C14:1) [periplasm] => 2-Acyl-sn-glycero-3-phosphoglycerol (n-C14:1) [cytosol]. 2-Acyl-sn-glycero-3-phosphoglycerol (n-C14:1) transporter via facilitated diffusion (periplasm), encoded by ECD_RS14010.
- 2-Acyl-sn-glycero-3-phosphoglycerol (n-C16:0) [periplasm] => 2-Acyl-sn-glycero-3-phosphoglycerol (n-C16:0) [cytosol]. 2-Acyl-sn-glycero-3-phosphoglycerol (n-C16:0) transporter via facilitated diffusion (periplasm), encoded by ECD_RS14010.
- Acetate [periplasm] + H+ [periplasm] <=> Acetate [cytosol] + H+ [cytosol]. Acetate reversible transport via proton symport (periplasm), no gene assigned.
- 2-Acyl-sn-glycero-3-phosphoglycerol (n-C16:1) [periplasm] => 2-Acyl-sn-glycero-3-phosphoglycerol (n-C16:1) [cytosol]. 2-Acyl-sn-glycero-3-phosphoglycerol (n-C16:1) transporter via facilitated diffusion (periplasm), encoded by ECD_RS14010.
- 2-Acyl-sn-glycero-3-phosphoglycerol (n-C18:0) [periplasm] => 2-Acyl-sn-glycero-3-phosphoglycerol (n-C18:0) [cytosol]. 2-Acyl-sn-glycero-3-phosphoglycerol (n-C18:0) transporter via facilitated diffusion (periplasm), encoded by ECD_RS14010.
- 2-Acyl-sn-glycero-3-phosphoglycerol (n-C18:1) [periplasm] => 2-Acyl-sn-glycero-3-phosphoglycerol (n-C18:1) [cytosol]. 2-Acyl-sn-glycero-3-phosphoglycerol (n-C18:1) transporter via facilitated diffusion (periplasm), encoded by ECD_RS14010.
- Acetate [periplasm] + Sodium [periplasm] => Acetate [cytosol] + Sodium [cytosol]. Na+/Acetate symport (periplasm), encoded by ECD_RS20730.
- Acetaldehyde [periplasm] <=> Acetaldehyde [cytosol]. Acetaldehyde reversible transport (periplasm), spontaneous (no gene).
- O-Acetyl-L-serine [cytosol] => O-Acetyl-L-serine [periplasm]. O-Acetyl-L-serine export via facilitated transport, encoded by ECD_RS12865 or ECD_RS07925.
- N-Acetylmuramate [periplasm] + Phosphoenolpyruvate [cytosol] => N-acetylmuramate 6-phosphate [cytosol] + Pyruvate [cytosol]. N-acetylmuramate transport via PEP:Pyr PTS (periplasm), encoded by ECD_RS12045 and ECD_RS12105 and ECD_RS12035 and ECD_RS12040.
- H+ [periplasm] + Pyruvate [periplasm] <=> H+ [cytosol] + Pyruvate [cytosol]. Pyruvate reversible transport via proton symport (periplasm), no gene assigned.
- N-Acetyl-D-mannosamine [periplasm] + Phosphoenolpyruvate [cytosol] => N-Acetyl-D-mannosamine 6-phosphate [cytosol] + Pyruvate [cytosol]. N-acetyl-D-mannosamine transport via PTS  (periplasm), encoded by ECD_RS09390 and ECD_RS09395 and ECD_RS09400 and ECD_RS12035 and ECD_RS12040.
- N-Acetylneuraminate [periplasm] + H+ [periplasm] => N-Acetylneuraminate [cytosol] + H+ [cytosol]. N-acetylneuraminate proton symport (periplasm), encoded by ECD_RS16055.
- Adenine [periplasm] + H+ [periplasm] <=> Adenine [cytosol] + H+ [cytosol]. Adenine transport via proton symport (reversible) (periplasm), encoded by ECD_RS18350 or ECD_RS18790.
- Adenosine [periplasm] + H+ [periplasm] => Adenosine [cytosol] + H+ [cytosol]. Adenosine transport in via proton symport (periplasm), encoded by ECD_RS14600 or ECD_RS11940.
- Adenosylcobalamin [periplasm] + ATP [cytosol] + H2O [cytosol] => Adenosylcobalamin [cytosol] + ADP [cytosol] + H+ [cytosol] + Phosphate [cytosol]. Adenosylcobalamin transport via ABC system (periplasm), encoded by ECD_RS08820 and ECD_RS08810 and ECD_RS00820.
- 5-Dehydro-D-gluconate [periplasm] + H+ [periplasm] <=> 5-Dehydro-D-gluconate [cytosol] + H+ [cytosol]. 5-Dehydro-D-gluconate transport via proton symport, reversible (periplasm), encoded by ECD_RS21750.
- L-Alanine [periplasm] + H+ [periplasm] <=> L-Alanine [cytosol] + H+ [cytosol]. L-alanine transport in via proton symport (periplasm), no gene assigned.
- Arbutin [periplasm] + Phosphoenolpyruvate [cytosol] => Arbutin 6-phosphate [cytosol] + Pyruvate [cytosol]. Arbutin transport via PEP:Pyr PTS (periplasm), encoded by (ECD_RS18830 and ECD_RS12035 and ECD_RS12040) or (ECD_RS13390 and ECD_RS12035 and ECD_RS12040).
- 2-Oxoglutarate [periplasm] + H+ [periplasm] <=> 2-Oxoglutarate [cytosol] + H+ [cytosol]. 2-oxoglutarate reversible transport via symport (periplasm), encoded by ECD_RS12915.
- D-Alanyl-D-alanine [periplasm] + ATP [cytosol] + H2O [cytosol] => ADP [cytosol] + D-Alanyl-D-alanine [cytosol] + H+ [cytosol] + Phosphate [cytosol]. D-alanyl-D-alanine (DalaDala) transport via ABC system (periplasm), encoded by (ECD_RS07690 and ECD_RS07685 and ECD_RS07680 and ECD_RS07675 and ECD_RS07670) or (ECD_RS17740 and ECD_RS17730 and ECD_RS17725 and ECD_RS17720 and dppF).
- L-Alanine [periplasm] + ATP [cytosol] + H2O [cytosol] => ADP [cytosol] + L-Alanine [cytosol] + H+ [cytosol] + Phosphate [cytosol]. L-alanine transport via ABC system (periplasm), encoded by livF and livG and ECD_RS17250 and ECD_RS17270 and livM.
- L-Alanine [periplasm] + H+ [periplasm] => L-Alanine [cytosol] + H+ [cytosol]. L-alanine transport in via proton symport (periplasm), encoded by ECD_RS21490.
- L-Alanine [periplasm] + Sodium [periplasm] => L-Alanine [cytosol] + Sodium [cytosol]. L-alanine transport in via sodium symport (periplasm), encoded by ECD_RS00040.
- Aerobactin [periplasm] + ATP [cytosol] + H2O [cytosol] => ADP [cytosol] + Aerobactin [cytosol] + H+ [cytosol] + Phosphate [cytosol]. Aerobactin transport via ABC system (periplasm), encoded by ECD_RS00795 and ECD_RS00785 and ECD_RS00790.
- N-Acetyl-D-glucosamine [periplasm] + Phosphoenolpyruvate [cytosol] => N-Acetyl-D-glucosamine 6-phosphate [cytosol] + Pyruvate [cytosol]. N-Acetyl-D-glucosamine transport via PEP:Pyr PTS  (periplasm), encoded by (ECD_RS12045 and ECD_RS05845 and ECD_RS12035 and ECD_RS12040) or (ECD_RS03255 and ECD_RS12035 and ECD_RS12040).
- Allantoin [periplasm] + H+ [periplasm] <=> Allantoin [cytosol] + H+ [cytosol]. Allantoin transport in via proton symport (periplasm), encoded by ECD_RS02400.
- D-Allose [periplasm] + ATP [cytosol] + H2O [cytosol] => ADP [cytosol] + D-Allose [cytosol] + H+ [cytosol] + Phosphate [cytosol]. D-allose transport via ABC system (periplasm), encoded by ECD_RS20840 and ECD_RS20845 and ECD_RS20835.
- L-Ascorbate [periplasm] + Phosphoenolpyruvate [cytosol] => L-ascorbate-6-phosphate [cytosol] + Pyruvate [cytosol]. L-ascorbate transport via PEP:Pyr PTS (periplasm), encoded by ECD_RS12035 and ECD_RS12040 and ECD_RS21395 and ECD_RS21390 and ECD_RS21385.
- L-Asparagine [periplasm] + ATP [cytosol] + H2O [cytosol] => ADP [cytosol] + L-Asparagine [cytosol] + H+ [cytosol] + Phosphate [cytosol]. L-asparagine transport via ABC system (periplasm), no gene assigned.
- L-Asparagine [periplasm] + H+ [periplasm] <=> L-Asparagine [cytosol] + H+ [cytosol]. L-asparagine reversible transport via proton symport (periplasm), encoded by ECD_RS07520.
- L-Aspartate [periplasm] + H+ [periplasm] <=> L-Aspartate [cytosol] + H+ [cytosol]. L-aspartate transport in via proton symport (periplasm), no gene assigned.
- Biotin [periplasm] + H+ [periplasm] => Biotin [cytosol] + H+ [cytosol]. Biotin transport via proton symport (periplasm), no gene assigned.
- Beta-Alanine [periplasm] + H+ [periplasm] => Beta-Alanine [cytosol] + H+ [cytosol]. Beta-alanine transport in via proton symport (periplasm), encoded by ECD_RS21490.
- Butyrate (n-C4:0) [periplasm] + H+ [periplasm] <=> Butyrate (n-C4:0) [cytosol] + H+ [cytosol]. Butyrate transport via proton symport, reversible (periplasm), encoded by ECD_RS11155.
- Arsenite [cytosol] + ATP [cytosol] + H2O [cytosol] => ADP [cytosol] + Arsenite [periplasm] + H+ [cytosol] + Phosphate [cytosol]. Arsenite efflux via ATP hydrolysis (periplasm) (EC 3.6.3.16), encoded by ECD_RS17500.
- Acetoacetate [periplasm] + H+ [periplasm] <=> Acetoacetate [cytosol] + H+ [cytosol]. Acetoacetate transport via proton symport  (periplasm), encoded by ECD_RS11155.
- CO2 [periplasm] <=> CO2 [cytosol]. CO2 transporter via diffusion (periplasm), spontaneous (no gene).
- N,N'-diacetylchitobiose [periplasm] + Phosphoenolpyruvate [cytosol] => Diacetylchitobiose-6-phosphate [cytosol] + Pyruvate [cytosol]. Chitobiose transport via PEP:Pyr PTS (periplasm), encoded by ECD_RS12040.
- ATP [cytosol] + Cob(I)alamin [periplasm] + H2O [cytosol] => ADP [cytosol] + Cob(I)alamin [cytosol] + H+ [cytosol] + Phosphate [cytosol]. Cob(1)alamin transport via ABC system (periplasm) (EC 3.6.3.33), encoded by ECD_RS08820 and ECD_RS08810 and ECD_RS00820.
- ATP [cytosol] + Cobinamide [periplasm] + H2O [cytosol] => ADP [cytosol] + Cobinamide [cytosol] + H+ [cytosol] + Phosphate [cytosol]. Cobinamide transport via ABC system (uptake, periplasm) (EC 3.6.3.33), encoded by ECD_RS08820 and ECD_RS08810 and ECD_RS00820.
- ATP [cytosol] + Cys Gly [periplasm] + H2O [cytosol] => ADP [cytosol] + Cys Gly [cytosol] + H+ [cytosol] + Phosphate [cytosol]. L-Cysteinylglycine (Cys-Gly) transport via ABC system (periplasm), encoded by ECD_RS17740 and ECD_RS17730 and ECD_RS17725 and ECD_RS17720 and dppF.
- L-Aspartate [periplasm] + 3 H+ [periplasm] => L-Aspartate [cytosol] + 3 H+ [cytosol]. L-asparate transport via proton symport (3 H) (periplasm), encoded by ECD_RS21110 or ECD_RS21025.
- L-Aspartate [periplasm] + ATP [cytosol] + H2O [cytosol] => ADP [cytosol] + L-Aspartate [cytosol] + H+ [cytosol] + Phosphate [cytosol]. L-aspartate transport via ABC system (periplasm) (EC 3.6.3.21), encoded by ECD_RS03155 and ECD_RS03150 and ECD_RS03145 and GltL.
- L-Aspartate [periplasm] + 2 H+ [periplasm] => L-Aspartate [cytosol] + 2 H+ [cytosol]. Aspartate transport via proton symport (2 H) (periplasm), encoded by ECD_RS17635.
- L-Aspartate [periplasm] + H+ [periplasm] => L-Aspartate [cytosol] + H+ [cytosol]. L-aspartate transport in via proton symport (periplasm), encoded by ECD_RS20780.
- Choline [periplasm] + H+ [periplasm] => Choline [cytosol] + H+ [cytosol]. Choline transport via proton symport (periplasm), encoded by ECD_RS01425 or ECD_RS09300.
- ATP [cytosol] + Choline [periplasm] + H2O [cytosol] => ADP [cytosol] + Choline [cytosol] + H+ [cytosol] + Phosphate [cytosol]. Choline transport via ABC system (periplasm), encoded by ECD_RS10670 and ECD_RS10675 and ECD_RS10680 and ECD_RS10685.
- ATP [cytosol] + Butanesulfonate [periplasm] + H2O [cytosol] => ADP [cytosol] + Butanesulfonate [cytosol] + H+ [cytosol] + Phosphate [cytosol]. Butanesulfonate transport via ABC system (periplasm), encoded by (ECD_RS04990 and ECD_RS04975 and ssuC) or (ECD_RS01655 and tauB and ECD_RS01665).
- ATP [cytosol] + D-Cysteine [periplasm] + H2O [cytosol] => ADP [cytosol] + D-Cysteine [cytosol] + H+ [cytosol] + Phosphate [cytosol]. D-cysteine uptake via ABC system (periplasm), no gene assigned.
- Meso-2,6-Diaminoheptanedioate [periplasm] + ATP [cytosol] + H2O [cytosol] => Meso-2,6-Diaminoheptanedioate [cytosol] + ADP [cytosol] + H+ [cytosol] + Phosphate [cytosol]. M-diaminopimelic acid ABC transport (periplasm), no gene assigned.
- Cytidine [periplasm] + H+ [periplasm] => Cytidine [cytosol] + H+ [cytosol]. Cytidine transport in via proton symport (periplasm), encoded by ECD_RS11940 or ECD_RS14600.
- Deoxyadenosine [periplasm] + H+ [periplasm] => Deoxyadenosine [cytosol] + H+ [cytosol]. Deoxyadenosine transport in via proton symport (periplasm), encoded by ECD_RS14600 or ECD_RS11940.
- Dihydroxyacetone [periplasm] <=> Dihydroxyacetone [cytosol]. Dihydroxyacetone transport via facilitated diffusion (periplasm), no gene assigned.
- Dimethyl sulfoxide [periplasm] <=> Dimethyl sulfoxide [cytosol]. Dimethyl sulfoxide transport via diffusion (periplasm), spontaneous (no gene).
- Deoxycytidine [periplasm] + H+ [periplasm] => Deoxycytidine [cytosol] + H+ [cytosol]. Deoxycytidine transport in via proton symport (periplasm), encoded by ECD_RS11940 or ECD_RS14600.
- Deoxyguanosine [periplasm] + H+ [periplasm] => Deoxyguanosine [cytosol] + H+ [cytosol]. Deoxyguanosine transport in via proton symport (periplasm), encoded by ECD_RS14600.
- Deoxyinosine [periplasm] + H+ [periplasm] => Deoxyinosine [cytosol] + H+ [cytosol]. Deoxyinosine transport in via proton symport (periplasm), encoded by ECD_RS14600.
- H+ [periplasm] + D-Serine [periplasm] => H+ [cytosol] + D-Serine [cytosol]. D-serine transport in via proton symport (periplasm), encoded by ECD_RS21490.
- D-Alanine [periplasm] + H+ [periplasm] => D-Alanine [cytosol] + H+ [cytosol]. D-alanine transport in via proton symport (periplasm), encoded by ECD_RS21490.
- ATP [cytosol] + Coprogen [periplasm] + H2O [cytosol] => ADP [cytosol] + Coprogen [cytosol] + H+ [cytosol] + Phosphate [cytosol]. Coprogen transport via ABC system (periplasm), encoded by ECD_RS00795 and ECD_RS00785 and ECD_RS00790.
- H+ [periplasm] + D-Lactate [periplasm] <=> H+ [cytosol] + D-Lactate [cytosol]. D-lactate transport via proton symport (periplasm), encoded by ECD_RS18095 or ECD_RS14790.
- 2-Dehydro-3-deoxy-D-gluconate [periplasm] + H+ [periplasm] <=> 2-Dehydro-3-deoxy-D-gluconate [cytosol] + H+ [cytosol]. 2-dehydro-3-deoxy-D-gluconate transport via proton symport, reversible (periplasm), encoded by ECD_RS19895.
- Ethanolamine [periplasm] + H+ [periplasm] => Ethanolamine [cytosol] + H+ [cytosol]. Ethanolamine transport in via proton symport, no gene assigned.
- Ethanol [periplasm] <=> Ethanol [cytosol]. Ethanol reversible transport via diffusion (periplasm), spontaneous (no gene).
- Deoxyuridine [periplasm] + H+ [periplasm] => Deoxyuridine [cytosol] + H+ [cytosol]. Deoxyuridine transport in via proton symport (periplasm), encoded by ECD_RS14600 or ECD_RS11940.
- ATP [cytosol] + Crotonobetaine [periplasm] + H2O [cytosol] => ADP [cytosol] + Crotonobetaine [cytosol] + H+ [cytosol] + Phosphate [cytosol]. Crotonobetaine transport via ABC system (periplasm), encoded by ECD_RS13195 and ECD_RS13200 and ECD_RS13205.
- Crotonobetaine [periplasm] + H+ [periplasm] <=> Crotonobetaine [cytosol] + H+ [cytosol]. Cronobetaine outward transport (H+ antiport), encoded by ECD_RS20955.
- ATP [cytosol] + Ethanesulfonate [periplasm] + H2O [cytosol] => ADP [cytosol] + Ethanesulfonate [cytosol] + H+ [cytosol] + Phosphate [cytosol]. Ethanesulfonate transport via ABC system (periplasm), encoded by ECD_RS04990 and ECD_RS04975 and ssuC.
- Formaldehyde [periplasm] <=> Formaldehyde [cytosol]. Formaldehyde transport via diffusion (periplasm), spontaneous (no gene).
- L-Carnitine [periplasm] + H+ [periplasm] <=> L-Carnitine [cytosol] + H+ [cytosol]. L-carnitine outward transport (H+ antiport), encoded by ECD_RS20955.
- L-Carnitine [periplasm] + Gamma-butyrobetaine [cytosol] => L-Carnitine [cytosol] + Gamma-butyrobetaine [periplasm]. Carnitine/butyrobetaine antiporter (periplasm), encoded by ECD_RS00230.
- ATP [cytosol] + L-Carnitine [periplasm] + H2O [cytosol] => ADP [cytosol] + L-Carnitine [cytosol] + H+ [cytosol] + Phosphate [cytosol]. L-carnitine transport via ABC system (periplasm), encoded by ECD_RS13195 and ECD_RS13200 and ECD_RS13205.
- Cytosine [periplasm] + H+ [periplasm] => Cytosine [cytosol] + H+ [cytosol]. Cytosine transport in via proton symport (periplasm), encoded by ECD_RS01535.
- D-Fructose 6-phosphate [periplasm] + 2 Phosphate [cytosol] => D-Fructose 6-phosphate [cytosol] + 2 Phosphate [periplasm]. Fructose-6-phosphate transport via phosphate antiport (periplasm), encoded by ECD_RS18525.
- D-Fructose [periplasm] + Phosphoenolpyruvate [cytosol] => D-Fructose 6-phosphate [cytosol] + Pyruvate [cytosol]. Fructose transport via PEP:Pyr PTS (f6p generating) (periplasm), encoded by ECD_RS09390 and ECD_RS09395 and ECD_RS09400 and ECD_RS12035 and ECD_RS12040.
- Enterochelin [cytosol] + H+ [periplasm] => Enterochelin [periplasm] + H+ [cytosol]. Enterochelin transport (secretion), encoded by ECD_RS02825.
- ATP [cytosol] + Sn-Glycero-3-phosphoethanolamine [periplasm] + H2O [cytosol] => ADP [cytosol] + Sn-Glycero-3-phosphoethanolamine [cytosol] + H+ [cytosol] + Phosphate [cytosol]. Sn-glycerol-3-phosphoethanolamine transport via ABC system (periplasm), encoded by ECD_RS17220 and ECD_RS17225 and ugpC and ECD_RS17215.
- Cyanate [periplasm] + H+ [periplasm] => Cyanate [cytosol] + H+ [cytosol]. Cyanate transport via proton symport (periplasm), encoded by cynX.
- ATP [cytosol] + Glycerophosphoglycerol [periplasm] + H2O [cytosol] => ADP [cytosol] + Glycerophosphoglycerol [cytosol] + H+ [cytosol] + Phosphate [cytosol]. Sn-glycerol-3-phosphoglycerol transport via ABC system (periplasm), encoded by ECD_RS17220 and ECD_RS17225 and ugpC and ECD_RS17215.
- D-Fructose [periplasm] + Phosphoenolpyruvate [cytosol] => D-Fructose 1-phosphate [cytosol] + Pyruvate [cytosol]. D-fructose transport via PEP:Pyr PTS (periplasm), encoded by ECD_RS10875 and ECD_RS10885 and ECD_RS12035 and ECD_RS12040.
- Fumarate [periplasm] + 2 H+ [periplasm] => Fumarate [cytosol] + 2 H+ [cytosol]. Fumarate transport via proton symport (2 H) (periplasm), encoded by ECD_RS17635.
- L-Galactonate [periplasm] + H+ [periplasm] => L-Galactonate [cytosol] + H+ [cytosol]. L-galactonate transport via proton symport (periplasm), encoded by ECD_RS22340.
- D-Galacturonate [periplasm] + H+ [periplasm] <=> D-Galacturonate [cytosol] + H+ [cytosol]. D-galacturonate transport via proton symport, reversible (periplasm), encoded by ECD_RS15430.
- D-Glucose 6-phosphate [periplasm] + 2 Phosphate [cytosol] => D-Glucose 6-phosphate [cytosol] + 2 Phosphate [periplasm]. Glucose-6-phosphate transport via phosphate antiport (periplasm), encoded by ECD_RS18525.
- D-Galactonate [periplasm] + H+ [periplasm] => D-Galactonate [cytosol] + H+ [cytosol]. D-galactonate transport via proton symport (periplasm), encoded by ECD_RS18665.
- ATP [cytosol] + Sn-Glycero-3-phospho-1-inositol [periplasm] + H2O [cytosol] => ADP [cytosol] + Sn-Glycero-3-phospho-1-inositol [cytosol] + H+ [cytosol] + Phosphate [cytosol]. Sn-glycerol-3-phosphoethanolamine transport via ABC system (periplasm), encoded by ECD_RS17220 and ECD_RS17225 and ugpC and ECD_RS17215.
- ATP [cytosol] + Glycerophosphoserine [periplasm] + H2O [cytosol] => ADP [cytosol] + Glycerophosphoserine [cytosol] + H+ [cytosol] + Phosphate [cytosol]. Sn-glycerol-3-phosphoserine transport via ABC system (periplasm), encoded by ECD_RS17220 and ECD_RS17225 and ugpC and ECD_RS17215.
- ATP [cytosol] + Sn-Glycero-3-phosphocholine [periplasm] + H2O [cytosol] => ADP [cytosol] + Sn-Glycero-3-phosphocholine [cytosol] + H+ [cytosol] + Phosphate [cytosol]. Sn-glycerol-3-phosphocholine transport via ABC system (periplasm), encoded by ECD_RS17220 and ECD_RS17225 and ugpC and ECD_RS17215.
- D-Galactarate [periplasm] + H+ [periplasm] <=> D-Galactarate [cytosol] + H+ [cytosol]. D-galactarte transport via proton symport, reversible (periplasm), encoded by ECD_RS13735 or ECD_RS15580.
- Fructoselysine [periplasm] + H+ [periplasm] => Fructoselysine [cytosol] + H+ [cytosol]. Fructoselysine transport via proton symport (periplasm), encoded by frlA.
- D-Fructuronate [periplasm] + H+ [periplasm] <=> D-Fructuronate [cytosol] + H+ [cytosol]. D-fructuronate transport via proton symport, reversible (periplasm), encoded by ECD_RS22090.
- Fumarate [periplasm] + 3 H+ [periplasm] => Fumarate [cytosol] + 3 H+ [cytosol]. Fumarate transport via proton symport (3 H) (periplasm), encoded by ECD_RS21110 or ECD_RS21025 or ECD_RS02985.
- Glycine [periplasm] + H+ [periplasm] <=> Glycine [cytosol] + H+ [cytosol]. Glycine transport in via proton symport (periplasm), no gene assigned.
- Galactitol [periplasm] + Phosphoenolpyruvate [cytosol] => Galactitol 1-phosphate [cytosol] + Pyruvate [cytosol]. Galactitol transport via PEP:Pyr PTS (periplasm), encoded by ECD_RS10505 and ECD_RS10500 and ECD_RS10495 and ECD_RS12035 and ECD_RS12040.
- Glycolate [periplasm] + Sodium [periplasm] => Glycolate [cytosol] + Sodium [cytosol]. Glycolate transport via sodium symport (periplasm), encoded by ECD_RS20730.
- Glycolate [periplasm] + H+ [periplasm] <=> Glycolate [cytosol] + H+ [cytosol]. Glycolate transport via proton symport, reversible (periplasm), encoded by ECD_RS18095 or ECD_RS14790.
- D-Glucosamine [periplasm] + Phosphoenolpyruvate [cytosol] => D-Glucosamine 6-phosphate [cytosol] + Pyruvate [cytosol]. D-glucosamine transport via PEP:Pyr PTS (periplasm), encoded by ECD_RS09390 and ECD_RS09395 and ECD_RS09400 and ECD_RS12035 and ECD_RS12040.
- Glycine [periplasm] + Sodium [periplasm] => Glycine [cytosol] + Sodium [cytosol]. Glycine transport in via sodium symport (periplasm), encoded by ECD_RS00040.
- Guanine [periplasm] <=> Guanine [cytosol]. Guanine transport via diffusion (periplasm), no gene assigned.
- Hydrogen sulfide [cytosol] => Hydrogen sulfide [periplasm]. H2s transport (periplasm), spontaneous (no gene).
- Hydrogen [periplasm] <=> Hydrogen [cytosol]. Hydrogen transport diffusion (periplasm), spontaneous (no gene).
- ATP [cytosol] + Glycine betaine [periplasm] + H2O [cytosol] => ADP [cytosol] + Glycine betaine [cytosol] + H+ [cytosol] + Phosphate [cytosol]. Glycine betaine transport via ABC system (periplasm), encoded by ECD_RS10670 and ECD_RS10675 and ECD_RS10680 and ECD_RS10685.
- ATP [cytosol] + L-Glutamate [periplasm] + H2O [cytosol] => ADP [cytosol] + L-Glutamate [cytosol] + H+ [cytosol] + Phosphate [cytosol]. L-glutamate transport via ABC system (periplasm) (EC 3.6.3.21), encoded by ECD_RS03155 and ECD_RS03150 and ECD_RS03145 and GltL.
- L-Glutamate [periplasm] + H+ [periplasm] <=> L-Glutamate [cytosol] + H+ [cytosol]. L-glutamate transport via proton symport, reversible (periplasm), encoded by ECD_RS20780.
- 4-Aminobutanoate [cytosol] + L-Glutamate [periplasm] <=> 4-Aminobutanoate [periplasm] + L-Glutamate [cytosol]. 4-aminobutyrate/glutamate antiport (periplasm), encoded by ECD_RS07715.
- 4-Aminobutanoate [periplasm] + H+ [periplasm] => 4-Aminobutanoate [cytosol] + H+ [cytosol]. 4-aminobutyrate transport in via proton symport (periplasm), encoded by ECD_RS13125.
- Glycine [periplasm] + H+ [periplasm] => Glycine [cytosol] + H+ [cytosol]. Glycine transport in via proton symport (periplasm), encoded by ECD_RS21490 or ECD_RS09300.
- (R)-Glycerate [periplasm] + H+ [periplasm] <=> (R)-Glycerate [cytosol] + H+ [cytosol]. D-glycerate transport via proton symport, reversible (periplasm), encoded by ECD_RS13735 or ECD_RS15580.
- H+ [periplasm] + Hexanoate (n-C6:0) [periplasm] <=> H+ [cytosol] + Hexanoate (n-C6:0) [cytosol]. Hexanoate transport via proton symport, reversible (periplasm), encoded by ECD_RS11155.
- Guanine [periplasm] + H+ [periplasm] => Guanine [cytosol] + H+ [cytosol]. Guanine transport in via proton symport (periplasm), encoded by ECD_RS18350.
- Guanosine [periplasm] + H+ [periplasm] => Guanosine [cytosol] + H+ [cytosol]. Guanosine transport in via proton symport (periplasm), encoded by ECD_RS14600.
- Glycine betaine [periplasm] + H+ [periplasm] => Glycine betaine [cytosol] + H+ [cytosol]. Glycine betaine transport via proton symport (periplasm), encoded by ECD_RS09300 or ECD_RS20955.
- ATP [cytosol] + Glycerol 2-phosphate [periplasm] + H2O [cytosol] => ADP [cytosol] + Glycerol 2-phosphate [cytosol] + H+ [cytosol] + Phosphate [cytosol]. Sn-Glycerol 2-phosphate transport via ABC system (periplasm), encoded by ECD_RS17220 and ECD_RS17225 and ugpC and ECD_RS17215.
- ATP [cytosol] + Glycerol 3-phosphate [periplasm] + H2O [cytosol] => ADP [cytosol] + Glycerol 3-phosphate [cytosol] + H+ [cytosol] + Phosphate [cytosol]. Sn-Glycerol 3-phosphate transport via ABC system (periplasm) (EC 3.6.3.20), encoded by ECD_RS17220 and ECD_RS17225 and ugpC and ECD_RS17215.
- D-Glyceraldehyde [periplasm] <=> D-Glyceraldehyde [cytosol]. Glyceraldehyde facilitated diffusion (periplasm), encoded by ECD_RS19985.
- ATP [cytosol] + D-Galactose [periplasm] + H2O [cytosol] => ADP [cytosol] + D-Galactose [cytosol] + H+ [cytosol] + Phosphate [cytosol]. D-galactose transport via ABC system (periplasm) (EC 3.6.3.17), encoded by (ECD_RS10775 and MglB and ECD_RS10770) or (ECD_RS21585 and ECD_RS21570 and ECD_RS21575 and ECD_RS21580).
- L-Glutamate [periplasm] + Sodium [periplasm] => L-Glutamate [cytosol] + Sodium [cytosol]. Na+/glutamate symport (periplasm), encoded by ECD_RS18345.
- Glycerol [cytosol] <=> Glycerol [periplasm]. Glycerol transport via channel (periplasm), encoded by ECD_RS19985 (can also be spontaneous).
- D-Glucosamine 6-phosphate [periplasm] + 2 Phosphate [cytosol] => D-Glucosamine 6-phosphate [cytosol] + 2 Phosphate [periplasm]. D-Glucosamine 6-phosphate transport via phosphate antiport (periplasm), encoded by ECD_RS18525.
- Glycerol 3-phosphate [periplasm] + Phosphate [cytosol] => Glycerol 3-phosphate [cytosol] + Phosphate [periplasm]. Glycerol-3-phosphate : phosphate antiporter (periplasm), encoded by ECD_RS11240.
- D-Galactose [periplasm] + H+ [periplasm] => D-Galactose [cytosol] + H+ [cytosol]. D-galactose transport in via proton symport (periplasm), encoded by ECD_RS14490.
- D-Glucarate [periplasm] + H+ [periplasm] <=> D-Glucarate [cytosol] + H+ [cytosol]. D-glucarate transport via proton symport, reversible (periplasm), encoded by ECD_RS15580 or ECD_RS13735.
- D-Glucuronate [periplasm] + H+ [periplasm] <=> D-Glucuronate [cytosol] + H+ [cytosol]. D-glucuronate transport via proton symport, reversible (periplasm), encoded by ECD_RS19895 or ECD_RS15430.
- D-Glucose [periplasm] + H+ [periplasm] => D-Glucose [cytosol] + H+ [cytosol]. D-glucose transport in via proton symport (periplasm), encoded by ECD_RS14490.
- H2O [periplasm] <=> H2O [cytosol]. H2O transport via diffusion (periplasm), encoded by ECD_RS04675 (can also be spontaneous).
- 3-hydroxycinnamic acid [periplasm] + H+ [periplasm] <=> 3-hydroxycinnamic acid [cytosol] + H+ [cytosol]. 3-hydroxycinnamic acid transport via proton symport, reversible (periplasm), encoded by ECD_RS01620.
- ATP [cytosol] + D-Glucose [periplasm] + H2O [cytosol] => ADP [cytosol] + D-Glucose [cytosol] + H+ [cytosol] + Phosphate [cytosol]. D-glucose transport via ABC system (periplasm) (EC 3.6.3.17), encoded by ECD_RS10775 and MglB and ECD_RS10770.
- Hypoxanthine [periplasm] <=> Hypoxanthine [cytosol]. Hypoxanthine transport (periplasm), no gene assigned.
- H+ [periplasm] + L-Histidine [periplasm] <=> H+ [cytosol] + L-Histidine [cytosol]. L-histidine reversible transport via proton symport (periplasm), encoded by ECD_RS00585.
- H+ [periplasm] + L-Idonate [periplasm] <=> H+ [cytosol] + L-Idonate [cytosol]. L-idonate transport via proton symport, reversible (periplasm) (EC 3.6.3), encoded by ECD_RS21750.
- ATP [cytosol] + H2O [cytosol] + L-Isoleucine [periplasm] => ADP [cytosol] + H+ [cytosol] + L-Isoleucine [cytosol] + Phosphate [cytosol]. L-isoleucine transport via ABC system (periplasm), encoded by livF and livG and ECD_RS17250 and ECD_RS17270 and livM.
- H+ [periplasm] + L-Isoleucine [periplasm] <=> H+ [cytosol] + L-Isoleucine [cytosol]. L-isoleucine reversible transport via proton symport (periplasm), encoded by ECD_RS01830.
- H+ [periplasm] + Inosine [periplasm] => H+ [cytosol] + Inosine [cytosol]. Inosine transport in via proton symport (periplasm), encoded by ECD_RS14600.
- 3-(3-hydroxy-phenyl)propionate [periplasm] + H+ [periplasm] <=> 3-(3-hydroxy-phenyl)propionate [cytosol] + H+ [cytosol]. 3-(3-hydroxyphenyl)propionate transport via proton symport, reversible (periplasm), encoded by ECD_RS01620.
- ATP [cytosol] + H2O [cytosol] + Isethionic acid [periplasm] => ADP [cytosol] + H+ [cytosol] + Isethionic acid [cytosol] + Phosphate [cytosol]. Isethionate transport via ABC system (periplasm), encoded by (ECD_RS01655 and tauB and ECD_RS01665) or (ECD_RS04990 and ECD_RS04975 and ssuC).
- ATP [cytosol] + H2O [cytosol] + L-Histidine [periplasm] => ADP [cytosol] + H+ [cytosol] + L-Histidine [cytosol] + Phosphate [cytosol]. L-histidine transport via ABC system (periplasm) (EC 3.6.3.21), encoded by ECD_RS11585 and ECD_RS11575 and ECD_RS11570 and ECD_RS11580.
- H+ [periplasm] + L-Homoserine [cytosol] => H+ [cytosol] + L-Homoserine [periplasm]. L-homoserineserine efflux via proton symport, encoded by ECD_RS04205 or rhtB.
- ATP [cytosol] + H2O [cytosol] + KDO(2)-lipid IV(A) [cytosol] => ADP [cytosol] + H+ [cytosol] + KDO(2)-lipid IV(A) [periplasm] + Phosphate [cytosol]. KDO(2)-lipid IV A transport via ABC system (periplasm), encoded by ECD_RS04875.
- H+ [periplasm] + L-Lactate [periplasm] <=> H+ [cytosol] + L-Lactate [cytosol]. L-lactate reversible transport via proton symport (periplasm), encoded by ECD_RS18095 or ECD_RS14790.
- H+ [periplasm] + L-Leucine [periplasm] <=> H+ [cytosol] + L-Leucine [cytosol]. L-leucine reversible transport via proton symport (periplasm), encoded by ECD_RS01830.
- Myo-Inositol [periplasm] + Sodium [periplasm] => Myo-Inositol [cytosol] + Sodium [cytosol]. Na+/myo-inositol symporter (periplasm), encoded by ECD_RS18605.
- L-alanine-D-glutamate [periplasm] + H+ [periplasm] => L-alanine-D-glutamate [cytosol] + H+ [cytosol]. L-alanyl-D-glutamate transport in via proton symport (periplasm), encoded by ECD_RS08420 or ECD_RS17460 or ECD_RS21070 or ECD_RS03435.